Left side:
- O-butanoyl-(R)-carnitine [O-butanoyl-L-carnitine] (inside): CHEBI:21949; formula C11H21NO4, charge 0; SMILES CCCC(=O)O[C@H](CC(=O)[O-])C[N+](C)(C)C
Right side:
- O-butanoyl-(R)-carnitine [O-butanoyl-L-carnitine] (outside): CHEBI:21949; formula C11H21NO4, charge 0; SMILES CCCC(=O)O[C@H](CC(=O)[O-])C[N+](C)(C)C
Reaction SMILES (left to right): CCCC(=O)O[C@H](CC(=O)[O-])C[N+](C)(C)C>>CCCC(=O)O[C@H](CC(=O)[O-])C[N+](C)(C)C
Status: approved, transport across a membrane, chemically balanced.

Enzymes curated in Swiss-Prot (5 proteins, 5 organisms):
- Mus musculus (Mouse): Slc22a1, Solute carrier family 22 member 1 (O08966; experimental; PMID:34040533)
- Bos taurus (Bovine): SLC22A1, Solute carrier family 22 member 1 (A7MBE0; by similarity)
- Oryctolagus cuniculus (Rabbit): SLC22A1, Solute carrier family 22 member 1 (O77504; by similarity)
- Rattus norvegicus (Rat): Slc22a1, Solute carrier family 22 member 1 (Q63089; by similarity)
- Sus scrofa (Pig): SLC22A1, Solute carrier family 22 member 1 (Q863T6; by similarity)

Literature: PMID:34040533

These participants make up RHEA:74331: O-butanoyl-(R)-carnitine(in) = O-butanoyl-(R)-carnitine(out)
Specific form of: an O-acyl-(R)-carnitine(in) = an O-acyl-(R)-carnitine(out) (RHEA:74347)
